Drug group: Amrinone type cardiotonic
KEGG drug group DG01757

Class
* Cardiovascular agent
* DG01703  Cardiotonic
* DG01507  Phosphodiesterase III inhibitor

Members
* Amrinone
* D00231  Inamrinone (USP); Amrinone (JAN/INN)
* D02084  Inamrinone ethylenelactate
* Milrinone
* D00417  Milrinone (JAN/USP/INN)  <JP>
* D02085  Milrinone lactate  <US>
* Olprinone
* D08294  Olprinone (INN)
* D02042  Olprinone hydrochloride hydrate (JAN)  <JP>
* D01198  Toborinone (JAN/USAN/INN)
* D01690  Vesnarinone (JAN/USAN/INN)
* D03072  Bemarinone hydrochloride (USAN)
* D04884  Medorinone (USAN/INN)
* D05403  Pelrinone hydrochloride (USAN)
